Pathway figure: Pattern recognition receptors (PRRs) for human immunodeficiency virus type 1 (HIV-1) recognition and the following pathway for triggering type I interferon (IFN-I) expression
Paper: Type I Interferon Responses by HIV-1 Infection: Association with Disease Progression and Control. Andrew Soper, et al. Front Immunol. 2017;8:1823. PMC5775519, F1
Candidate Homo sapiens genes, from OCR of the figure and alias matching: IFI16, CGAS, MYD88, IRF3, IRF7

Caption: Pattern recognition receptors (PRRs) for human immunodeficiency virus type 1 (HIV-1) recognition and the following pathway for triggering type I interferon (IFN-I) expression. Cellular actions are indicated in green (in italic) with arrows, and viral replication steps are indicated in red (in italic) with arrows. Cellular actions triggered by PRRs [IFN-γ inducible protein 16 (IFI16), cyclic GMP-AMP synthase (cGAS) and toll-like receptor 7 (TLR7)] are indicated in blue (in italic) with arrows. Cellular organelle, viral components, and sensor-related molecules are indicated in green, red, and blue, respectively. “P” with yellow circle indicates phosphorylation. The detail of each step is described in the main text.
